Caption: Schematic depiction of pain transduction (left panel) and analgesic mechanism of action of opioids on the pain pathway (right panel). (Left panel) Pain pathway: Following activation of nociceptors, 1) signal transduction in pre-synaptic neurons results in activation of adenylyl cyclase and cyclic adenosine monophosphate (cAMP)-mediated release of neurotransmitters (glutamate, substance P, calcitonin gene-related protein [CGRP]) into the synaptic cleft; 2) released neurotransmitters bind to specific post-synaptic receptors: glutamate to the α-amino-3-hydroxy-5-methyl-4-isoxazolepropionic acid (AMPA) and N-methyl-D-aspartate (NMDA) receptors, substance P to the neurokinin-1 (NK-1) receptor, and CGRPs to the CGRP receptors (CGRP-R); 3) Activation of AMCP and NMDA receptors leads to an increase in the flow of positively-charged ions such as Ca2+ and Na2+ and increase in pain signal; another positive ion, Mg2+, is mobilized following NK-1 receptor binding-mediated protein kinase C activation and acts indirectly by unblocking NMDA receptors; 4) Substance P also mediates an increase in the influx of Ca2+ into the presynaptic neuron, contributing to increased neurotransmitter release and signaling; 5) Although the mechanism is not completely clear, activation of CGRP-R(s) is also believed to contribute to neuromodulation in the periphery similar to its involvement in migraine headache pathophysiology. (Right panel) Opioid Analgesic Action: Four subtypes of opioid receptors are present on both pre- and post-synaptic neurons: mu (µ) opioid receptor (mOR), kappa (κ) opioid receptor (kOR), delta (δ) opioid receptor (dOR), and nociception-related G protein-coupled receptor (non-naloxone-binding; not shown in figure). 1) Both endogenous and exogenous opioids bind to the mOR, resulting in a series of actions that inhibit pain signaling; 2) Activation of mOR results in an inhibition of adenylyl cyclase, leading to an inhibition of cAMP release and subsequent inhibition of neurotransmitters; 3) mOR binding also inhibits voltage-gated Ca2* channels and influx of positive ions into the pre-synaptic neuron, contributing to an inhibition of neurotransmitter release; 4) Finally, binding of opioids to the mOR on the post-synaptic neuron results in an opening of G protein-gated K+ channels, facilitating efflux of K+ ions and hyperpolarization leading to decreased sensitization to pain signaling.
Paper: State and Future Science of Opioids and Potential of Biased-ligand Technology in the Management of Acute Pain After Burn Injury. David M Hill, et al. J Burn Care Res. 2023 May-Jun;44(3):524-534. PMC10152994, F1
Pathway figure: State and Future Science of Opioids and Potential of Biased-ligand Technology in the Management of Acute Pain After Burn Injury
